Caption: ( A) 2-carboxamido-2-deacetyl-chelocardin (CDCHD) provided by biosynthetic engineering. ( B) Biosynthetic pathway of A-74528. ( C) Chartreusin analogues obtained by synthetic remodeling of the chartreusin pathway. ( D) Structures of chattamycin B, arenimycin , arimetamycin A, calixanthomycin A, and clostrubin A and B. ( E) Structures of jadomycin B, jadomycin Otc (1), and jadomycin 4-amino-L-phenylalanine. ( F) Non-enzymatic pyridine ring formation in rubrolones. PKS, polyketide synthase.
Paper: New insights into bacterial type II polyketide biosynthesis. Zhuan Zhang, et al. F1000Res. 2017;6:172. PMC5321127, F6
Pathway figure: Discovery of novel aromatic polyketides based on biosynthesis
